Automatic matches of the figure's words to Homo sapiens gene names (unchecked): TLR2, TLR1, MYD88, IRS1, TRAF6, TNF

Caption: Mechanistic model linking gut dysbiosis, insulin resistance, and autism spectrum disorder. Gut dysbiosis leads to increased intestinal permeability, allowing lipopolysaccharides to enter the bloodstream. This triggers the activation of TLR4 and TLR2/1 through MyD88. Consequently, this initiates the TRAF6–MAPK–NF-κB signaling pathway, resulting in an elevation in pro-inflammatory cytokines, such as TNF-α, IL-6, IL-1β, and IL-18. These cytokines induce inhibitory phosphorylation of IRS1, which dampens the PI3K/AKT-GLUT4 pathway and contributes to systemic insulin resistance. The resulting chronic inflammation and disruption of the blood–brain barrier promote neuroinflammation and neurodevelopmental changes associated with ASD
Paper: Mechanistic Links Between Gut Dysbiosis, Insulin Resistance, and Autism Spectrum Disorder. Patricia Guevara-Ramírez, et al. Int J Mol Sci. 2025 Jul;26(13). PMC12249569, F1
Pathway figure: Mechanistic model linking gut dysbiosis, insulin resistance, and autism spectrum disorder
